Polypeptide chain elongation in Geobacillus kaustophilus (strain HTA426)

Class: Protein biosynthesis

Member: Elongation factor P, gene efp (GK2410), UniProt Q5KX91
  Location: Cytoplasm
  Function: Involved in peptide bond synthesis. Stimulates efficient translation and peptide-bond synthesis on native or reconstituted 70S ribosomes in vitro. Probably functions indirectly by altering the affinity of the ribosome for aminoacyl-tRNA, thus increasing their reactivity as acceptors for peptidyl transferase.
  Evidence for the pathway: by sequence model
